Subunit: COMMD1
Organism: Homo sapiens

Complexes listed under this subunit:
Cul2-RING ubiquitin ligase complex: ZER1, COMMD1 [Compleat; PMID 17304241, 17183367]
COMMD6, COMMD7, COMMD2, COMMD1, COMMD5, COMMD4, COMMD8, COMMD9, COMMD3, COMMD10 [PDB; PDB:8f2r]